Rvs161-Rvs167 (CPX-1335) is involved in GTP-stimulated membrane fission
Organism: Saccharomyces cerevisiae S288C
Type: Gene Ontology causal activity model
Gene products: CPX-1335

Activities:
1. activity of CPX-1335 [direct assay: PMID 36435193]
   is causally upstream of or within membrane fission [direct assay: PMID 36435193]